RHEA:21472: citrate--CoA ligase

Enzyme classification: EC 6.2.1.18, citrate--CoA ligase
Equation: citrate + ATP + CoA = (3S)-citryl-CoA + ADP + phosphate
Left side:
- citrate [citrate(3−)]: CHEBI:16947; formula C6H5O7, charge -3; SMILES O=C([O-])CC(O)(CC(=O)[O-])C(=O)[O-]
- ATP [ATP(4−)]: CHEBI:30616; formula C10H12N5O13P3, charge -4; SMILES Nc1ncnc2c1ncn2[C@@H]1O[C@H](COP(=O)([O-])OP(=O)([O-])OP(=O)([O-])[O-])[C@@H](O)[C@H]1O
- CoA [coenzyme A(4−)]: CHEBI:57287; formula C21H32N7O16P3S, charge -4; SMILES CC(C)(COP(=O)([O-])OP(=O)([O-])OC[C@H]1O[C@@H](n2cnc3c(N)ncnc32)[C@H](O)[C@@H]1OP(=O)([O-])[O-])[C@@H](O)C(=O)NCCC(=O)NCCS
Right side:
- (3S)-citryl-CoA [(3S)-citryl-CoA(6−)]: CHEBI:57321; formula C27H36N7O22P3S, charge -6; SMILES CC(C)(COP(=O)([O-])OP(=O)([O-])OC[C@H]1O[C@@H](n2cnc3c(N)ncnc32)[C@H](O)[C@@H]1OP(=O)([O-])[O-])[C@@H](O)C(=O)NCCC(=O)NCCSC(=O)C[C@@](O)(CC(=O)[O-])C(=O)[O-]
- ADP [ADP(3−)]: CHEBI:456216; formula C10H12N5O10P2, charge -3; SMILES Nc1ncnc2c1ncn2[C@@H]1O[C@H](COP(=O)([O-])OP(=O)([O-])[O-])[C@@H](O)[C@H]1O
- phosphate [hydrogenphosphate]: CHEBI:43474; formula HO4P, charge -2; SMILES O=P([O-])([O-])O
Reaction SMILES (left to right): O=C([O-])CC(O)(CC(=O)[O-])C(=O)[O-].NC1=NC=NC2=C1N=CN2[C@@H]1O[C@H](COP(=O)([O-])OP(=O)([O-])OP(=O)([O-])[O-])[C@@H](O)[C@H]1O.CC(C)(COP(=O)([O-])OP(=O)([O-])OC[C@H]1O[C@@H](N2C=NC3=C2N=CN=C3N)[C@H](O)[C@@H]1OP(=O)([O-])[O-])[C@@H](O)C(=O)NCCC(=O)NCCS>>CC(C)(COP(=O)([O-])OP(=O)([O-])OC[C@H]1O[C@@H](N2C=NC3=C2N=CN=C3N)[C@H](O)[C@@H]1OP(=O)([O-])[O-])[C@@H](O)C(=O)NCCC(=O)NCCSC(=O)C[C@@](O)(CC(=O)[O-])C(=O)[O-].NC1=NC=NC2=C1N=CN2[C@@H]1O[C@H](COP(=O)([O-])OP(=O)([O-])[O-])[C@@H](O)[C@H]1O.O=P([O-])([O-])O
Status: approved, chemically balanced.
Gene Ontology function: GO:0047779 citrate-CoA ligase activity
Cross-references: MetaCyc CITRATE--COA-LIGASE-RXN; KEGG R01322

Literature: PMID:6749502, PMID:15101981
